Hdlbp: innate immunity interactions
Curated in InnateDB. Organism: Mus musculus.

- Eed interacts with Hdlbp (physical association). coimmunoprecipitation, stem cell, embryo, PMID 24457600; affinity chromatography technology, PMID 24457600